MNXR139522: 4-hydroxyphenylacetate carboxy-lyase

Reaction: CO2 (MNXM13) + 4-methylphenol (MNXM828) = H(+) (MNXM1) + 4-hydroxyphenylacetate (MNXM735208)
Mass and charge balanced.
EC numbers: 4.1.1.83 (4-hydroxyphenylacetate decarboxylase)

The same reaction in each source database:
- KEGG R07312 (4-hydroxyphenylacetate carboxy-lyase): 4-Hydroxyphenylacetate + H+ <=> 4-Cresol + CO2
- MetaCyc 4.1.1.83-RXN: (4-hydroxyphenyl)acetate + H+ => 4-methylphenol + CO2
- Rhea 22732: 4-hydroxyphenylacetate + H(+) = 4-methylphenol + CO2
- ModelSEED rxn05061 (4-hydroxyphenylacetate carboxy-lyase; 4-(hydroxyphenyl)acetate carboxy-lyase (4-methylphenol-forming); 4-Hpd; 4-hydroxyphenylacetate decarboxylase; R07312; p-Hpd; p-hydroxyphenylacetate decarboxylase): H+ + 4-Hydroxyphenylacetate = CO2 + p-Cresol
- VMH 4HPHACDC: 4-hydroxyphenylacetate => Carbon dioxide + p-Cresol
